L-glutamate degradation VII (to butanoate)

Source: MetaCyc pathway diagram

Processes:
1. 2 acetyl-CoA <=> acetoacetyl-CoA + coenzyme A
   catalysed by: BktB; PhbA; cytosolic acetyl-CoA acetyltransferase; AtoB (inhibited by acetoacetyl-CoA); acetyl-CoA acetyltransferase; acetyl-CoA C-acetyltransferase; PhaA; acetoacetyl-CoA thiolase; mitochondrial acetyl-CoA acetyltransferase (needs or is activated by Na+ [mitochondrial matrix], K+ [mitochondrial matrix]); Thl (inhibited by ATP, coenzyme A, 5,5'-dithio-bis-2-nitrobenzoate, iodoacetamide, butanoyl-CoA); MvaE (inhibited by coenzyme A); Erg10
2. NADH + acetoacetyl-CoA + H+ => NAD+ + (S)-3-hydroxybutanoyl-CoA
   catalysed by: Hbd; crotonyl-CoA hydratase/(S)-3-hydroxybutyryl-CoA dehydrogenase; MdpX
3. (S)-3-hydroxybutanoyl-CoA <=> crotonyl-CoA + H2O
   catalysed by: Crt (inhibited by crotonyl-CoA); enoyl-CoA hydratase; crotonyl-CoA hydratase/(S)-3-hydroxybutyryl-CoA dehydrogenase; crotonase; Ech
4. a reduced electron-transfer flavoprotein + crotonyl-CoA <=> butanoyl-CoA + H+ + an oxidized electron-transfer flavoprotein
   catalysed by: butyryl-CoA dehydrogenase; Bcd; SCAD
5. butanoyl-CoA + phosphate <=> butanoyl phosphate + coenzyme A
   catalysed by: Ptb (inhibited by AMP, phosphate, ATP, butanoyl-CoA, butanoyl phosphate, NADPH, NADP+, ADP)
6. ADP + butanoyl phosphate <=> butanoate + ATP
   catalysed by: Buk (inhibited by iodoacetamide)
7. glu <=> (2S, 3S)-3-methylaspartate
   catalysed by: glutamate mutase (MamB, MamA); glutamate mutase (GlmE, GlmS); glutamate mutase (MamA, glutamate mutase ε subunit) (inhibited by hydrazine)
8. (2S, 3S)-3-methylaspartate <=> mesaconate + ammonium
   catalysed by: Mal; 3-methylaspartase
9. mesaconate + H2O <=> (S)-citramalate
   catalysed by: citramalate hydrolyase (component II, component I) (inhibited by (R)-malate, L-tartrate, succinate)
10. (S)-citramalate <=> pyruvate + acetate
   catalysed by: citramalate lyase, active form (subunit of citramalate lyase ACP, subunit of citramalyl-S-ACP lyase, subunit of citramalate-ACP transferase)
11. pyruvate + 2 an oxidized ferredoxin [iron-sulfur] cluster + coenzyme A <=> CO2 + acetyl-CoA + 2 a reduced ferredoxin [iron-sulfur] cluster + H+
   catalysed by: pyruvate:ferredoxin oxidoreductase (PorB, PorD, PorG, PorA, PorE); pyruvate-ferredoxin oxidoreductase; pyruvate:ferredoxin oxidoreductase (β subunit, α subunit) (needs or is activated by thiamine diphosphate, a [4Fe-4S] iron-sulfur cluster) (inhibited by coenzyme A); pyruvate synthase; pyruvate decarboxylase / pyruvate ferredoxin oxidoreductase (PorB, PorA, PorD, PorG); pyruvate synthase (PorB, PorC, PorA, PorD); PfoA (needs or is activated by thiamine diphosphate, a [4Fe-4S] iron-sulfur cluster) (inhibited by acetyl-CoA); pyruvate synthase (PorC, PorA, PorB, PorD); Cre11.g473950.t1.1; PfoA (needs or is activated by thiamine diphosphate) (inhibited by coenzyme A); pyruvate:ferredoxin oxidoreductase (PorA, PorB, PorC, PorD) (needs or is activated by a [4Fe-4S] iron-sulfur cluster, a [2Fe-2S] iron-sulfur cluster, thiamine diphosphate) (inhibited by nitrite); pyruvate:ferredoxin oxidoreductase; OFOR (2-oxoacid:ferredoxin oxidoreductase α subunit, 2-oxoacid:ferredoxin oxidoreductase β subunit)
12. 2 an oxidized ferredoxin [iron-sulfur] cluster + H2 => 2 H+ + 2 a reduced ferredoxin [iron-sulfur] cluster
   catalysed by: ech hydrogenase (EchC, EchB, EchF, EchD, EchE, EchA); ech hydrogenase (EchE, EchF, EchD, EchB, EchC, EchA); Mbh hydrogenase (MbhB, MbhM, MbhL, MbhJ, MbhH, MbhF, MbhN, MbhD, MbhG, MbhE, MbhC, MbhK, Mbh A, MbhI)

Identifier: GLUDEG-II-PWY
